Candidate Homo sapiens genes, from OCR of the figure and alias matching: TP53, TP63, TP73, MMUT, CDKN1A, TCEAL1, NSG1, H3P16

Caption: Schematic representation of the outcomes of wt-p53 (left) and p53-CC (right) activation. Wt-p53 induces cell cycle arrest via p21 expression (left), while p53-CC induces cell death via the apoptotic pathway (right).
Paper: Re-engineered p53 Activates Apoptosis In Vivo and Causes Primary Tumor Regression in A Dominant Negative Breast Cancer Xenograft Model. Abood Okal, et al. Gene Ther. 2014 Oct;21(10):903-912. PMC4324557, F8
Pathway figure: Schematic representation of the outcomes of wt-p53 (left) and p53-CC (right) activation
